TAL2 (Homo sapiens): relations recorded in PhosphoSitePlus

TAL2 has its phosphorylation controlled by MAPK3 [PMID 8152805].